2,2'-dihydroxy-6,6'-dinaphthyldisulfide
Gallus gallus, Comparative Toxicogenomics Database, MeSH C018923

Interactions in context:
- 2,2'-dihydroxy-6,6'-dinaphthyldisulfide binds to and results in increased activity of AR protein (PMID 33049310)
- 2,2'-dihydroxy-6,6'-dinaphthyldisulfide binds to and results in increased activity of ESR1 protein (PMID 33049310)
